Ortholog: serine/threonine-protein kinase SIK1
KEGG ortholog K19008
Symbol: SIK1
EC: 2.7.11.1

[Pathways]
Glucagon signaling pathway (map04922)

[Diseases]
Early infantile epileptic encephalopathy (H00606)
Early myoclonic encephalopathy (H01819)

[Functional classification]
KEGG Orthology (KO) > Brite Hierarchies > Protein families: metabolism > Protein kinases
Enzymes > 2. Transferases > 2.7  Transferring phosphorus-containing groups > 2.7.11  Protein-serine/threonine kinases > 2.7.11.1  non-specific serine/threonine protein kinase
Protein kinases > Serine/threonine kinases: CAMK group > CAMKL family

[Genes in model organisms]
Homo sapiens (human): SIK, SIK1
Mus musculus (house mouse): Sik1
Rattus norvegicus (rat): Sik1
Danio rerio (zebrafish): sik1

[References]
Katoh Y et al. Salt-inducible kinase-1 represses cAMP response element-binding protein activity both in the nucleus and in the cytoplasm. Eur J Biochem 271:4307-19 (2004) doi:10.1111/j.1432-1033.2004.04372.x
